# SIMC1
Organism: Homo sapiens
Identifier: Q8NDZ2
Protein name: SUMO-interacting motif-containing protein 1

Regulation collected from pathway and interaction resources:
1. ATM (Serine-protein kinase ATM) acts on SIMC1 [SPIKE; PMID 17525332]
2. AR (Androgen receptor) regulates transcription of SIMC1 [HTRIdb; PMID 20610535]
3. FOXP3 (Forkhead box protein P3) regulates transcription of SIMC1 [HTRIdb; PMID 20554955]
4. Binding partners, no direction known: DNAJB11 [HINT, IntAct, Lit-BM-17; PMID 33961781, 21900206, 26186194]; SLF2 [HINT, IntAct; PMID 33961781, 36373674]; TUBA4A [HPRD, SPIKE; PMID 16169070]; YWHAG [SPIKE; PMID 20936779]; YWHAZ [SPIKE; PMID 20936779]

Intercellular roles and location: intracellular